CAZyme families that share one substrate:

GH125 (EC 3.2.1.163)
GH178 (EC 3.2.1.-)
GH2 (EC 3.2.1.146)
GH31 (EC 3.2.1.24)
GH76 (EC 3.2.1.101)
GH38 (EC 3.2.1.-)

Together, these records describe CAZyme families acting on alpha-mannan.